Organism: Homo sapiens
Category: Drug Action

Description:
Efavirenz (also known as Sustiva) is a nucleoside reverse transcriptase inhibitor (NRTI) for treating HIV infection by inhibiting the transcriptase reversibly. Efavirenz is phosphorylated to its active triphosphorylated form so that it can compete with deoxycytidine 5'-triphosphate to inhibit HIV-1 reverse transcriptase, which lead to early chain termination.

Metabolites:
Adenosine monophosphate; Adenosine triphosphate; Pyrophosphate

Reactions:
1. Adenosine triphosphate => Pyrophosphate + Adenosine monophosphate; in Nucleus

References:
PMID 11080630

Pathway: Efavirenz Action Pathway (SMP0000740, PW000717)